BioModels BIOMD0000000355: Abell2011_CalciumSignaling_WithAdaptation

Organism: Drosophila
Publication: PMID 21844332
Annotated as: GO:0019722

This model is from the article:
Parallel adaptive feedback enhances reliability of the Ca2+ signaling system.
Abell E, Ahrends R, Bandara S, Park BO, Teruel MN. Proc Natl Acad Sci U S A. 2011 Aug 15. 21844332 ,
Abstract:
Despite large cell-to-cell variations in the concentrations of individual signaling proteins, cells transmit signals correctly. This phenomenon raises the question of what signaling systems do to prevent a predicted high failure rate. Here we combine quantitative modeling, RNA interference, and targeted selective reaction monitoring (SRM) mass spectrometry, and we show for the ubiquitous and fundamental calcium signaling system that cells monitor cytosolic and endoplasmic reticulum (ER) Ca(2+) levels and adjust in parallel the concentrations of the store-operated Ca(2+) influx mediator stromal interaction molecule (STIM), the plasma membrane Ca(2+) pump plasma membrane Ca-ATPase (PMCA), and the ER Ca(2+) pump sarco/ER Ca(2+)-ATPase (SERCA). Model calculations show that this combined parallel regulation in protein expression levels effectively stabilizes basal cytosolic and ER Ca(2+) levels and preserves receptor signaling. Our results demonstrate that, rather than directly controlling the relative level of signaling proteins in a forward regulation strategy, cells prevent transmission failure by sensing the state of the signaling pathway and using multiple parallel adaptive feedbacks.
Note:
There are two models described in the paper to simulate basal and receptor stimulated Ca 2+ signaling. 1) No adaptive feedback (MODEL1108050000) and 2) with three slow adaptive feedback loops (this model: MODEL1108050001).

Compartments: cytosol (size 1) GO:0005829; Outside (size 1) GO:0005576; mito (size 1) GO:0005739; ER_store (size 1) GO:0005783

Species
- CaI [cytosol]: initial 0.05; CHEBI:29108; KEGG C00076
- IP3 [cytosol]: initial 0; CHEBI:16595; KEGG C01255
- g [cytosol]: initial 0.002; GO:0019855
- PMCA [cytosol]: symbol mwaf195932_a72c_4552_8cf2_b349b15d39c4; initial 0.013; UniProt Q9V4C7
- SERCA [cytosol]: symbol mw0ebc76ad_49d7_4845_8f88_04d443fbe7f3; initial 0.266; UniProt P22700 SERCA
- STIM [cytosol]: symbol mw7cb2644a_384a_4bbb_93fd_fd686e01d7cb; initial 0.02; UniProt P83094 Stim
- CaO [Outside]: symbol mwd6b792d8_c983_42c1_b3bc_2494d6a3363e; initial 1000; CHEBI:29108; KEGG C00076
- CaM [mito]: symbol mw013a7c64_a9ec_483c_b3b8_ed658337ee95; initial 0; CHEBI:29108; KEGG C00076
- CaS [ER_store]: initial 2; CHEBI:29108; KEGG C00076

Reactions
1. PLC: Receptor and Ca2+ regulated IP3 production: (nothing) => IP3 [cytosol]
   modifier: CaI [cytosol] (raises the rate)
   rate = R * CaI
   GO:0032959
2. SERCA: Pumps Ca2+ into ER Ca2+ stores: CaI [cytosol] => CaS [ER_store]
   modifier: SERCA [cytosol] (raises the rate)
   rate = mw0ebc76ad_49d7_4845_8f88_04d443fbe7f3 * CaI^2 / (CaI^2 + k2^2)
   GO:0060401
3. IP3R: IP3 and Ca2+ regulated Ca2+ channel,  plus leak: CaS [ER_store] => CaI [cytosol]
   modifiers: g [cytosol], IP3 [cytosol] (raises the rate)
   rate = (1 - mwd8bf5d8f_ad00_4119_bde1_91015ef2cd7c) * (L + (1 - g) * A * IP3^2 / (IP3^2 + mw92b257b7_00af_4fd6_a11b_8e4655a4ba65^2) * CaI^2 / (CaI^2 + mw78dd80b8_e003_4c62_81d1_547d001767af^2)) * CaS
   GO:0051209
4. IP3 phosphatase:  Degradation of IP3: IP3 [cytosol] => (nothing)
   rate = D * IP3
   GO:0032961
5. Inhibition of IP3R (mechanism not well understood): (nothing) => g [cytosol]
   modifier: CaI [cytosol] (raises the rate)
   rate = E * CaI^4 / (CaI^4 + mwf998b218_be11_4aa4_81ae_41141861fb42^4) * (1 - g)
   GO:0031586
6. Recovery of IP3R from Ca2+ iinhibition when Ca2+ drops: g [cytosol] => (nothing)
   rate = F * g
   GO:0031587
7. Regulation of Orai by STIM, plus leak: (nothing) => CaI [cytosol]
   modifiers: STIM [cytosol] (raises the rate), CaS [ER_store] (lowers the rate)
   rate = mw7cb2644a_384a_4bbb_93fd_fd686e01d7cb * (mw0ad64e84_bb75_4be4_a9c3_2d4741b0f45f + mwfe8e89cf_3c67_4dd5_939e_b4cfee2e0778^8 / (CaS^8 + mwfe8e89cf_3c67_4dd5_939e_b4cfee2e0778^8))
   GO:0032234
8. PMCA:  Pumps Ca2+ across PM out of cell: CaI [cytosol] => (nothing)
   modifier: PMCA [cytosol] (raises the rate)
   rate = mwaf195932_a72c_4552_8cf2_b349b15d39c4 * CaI^2 / (CaI^2 + mw3a93c3a6_623a_44fe_84e9_a47823defd1f^2)
   GO:0006816
9. PMCA synthesis: (nothing) => PMCA [cytosol]
   modifier: CaI [cytosol] (raises the rate)
   rate = mwd3b36919_202a_4fed_a3c8_1a3a60594404 * mwfbff577a_4e9c_40fe_8777_eb0ceade28c9 * mwd21d3f76_d133_4053_8e44_02a538657e0a * CaI^4 / ((mwd3b36919_202a_4fed_a3c8_1a3a60594404 - 1) * 0.05^4 + CaI^4)
   GO:0009058
10. PMCA degradation: PMCA [cytosol] => (nothing)
   rate = mwaf195932_a72c_4552_8cf2_b349b15d39c4 * mwfbff577a_4e9c_40fe_8777_eb0ceade28c9
   GO:0009056
11. SERCA synthesis: (nothing) => SERCA [cytosol]
   modifier: CaS [ER_store] (lowers the rate)
   rate = 1 / mwd3b36919_202a_4fed_a3c8_1a3a60594404 * B * mwfbff577a_4e9c_40fe_8777_eb0ceade28c9 * ((mwd3b36919_202a_4fed_a3c8_1a3a60594404 - 1) * 2^4 + CaS^4) / CaS^4
   GO:0009058
12. STIM/Orai synthesis: (nothing) => STIM [cytosol]
   modifiers: CaS [ER_store] (lowers the rate), CaI [cytosol] (lowers the rate)
   rate = 1 / (mwd3b36919_202a_4fed_a3c8_1a3a60594404 * mwd3b36919_202a_4fed_a3c8_1a3a60594404) * mw004dcb62_da5f_41c7_a7bd_033574894f48 * mwfbff577a_4e9c_40fe_8777_eb0ceade28c9 * ((mwd3b36919_202a_4fed_a3c8_1a3a60594404 - 1) * 2^2 + CaS^2) / CaS^2 * ((mwd3b36919_202a_4fed_a3c8_1a3a60594404 - 1) * 0.05^2 + CaI^2) / CaI^2
   GO:0009058
13. STIM/Orai degradation: STIM [cytosol] => (nothing)
   rate = mw7cb2644a_384a_4bbb_93fd_fd686e01d7cb * mwfbff577a_4e9c_40fe_8777_eb0ceade28c9
   GO:0009056
14. SERCA degradation: SERCA [cytosol] => (nothing)
   rate = mw0ebc76ad_49d7_4845_8f88_04d443fbe7f3 * mwfbff577a_4e9c_40fe_8777_eb0ceade28c9
   GO:0009056
15. CytToMito: CaI [cytosol] => CaM [mito]
   rate = mwa3072851_e3e4_4767_ac41_49fa7c0de7a7 * CaI^4 / (CaI^4 + mwe3841c25_6042_49c2_9feb_90cbf6751167^4)
   GO:0006851
16. ERtoMito: CaS [ER_store] => CaM [mito]
   modifiers: g [cytosol] (lowers the rate), IP3 [cytosol] (raises the rate), CaI [cytosol] (raises the rate)
   rate = mwd8bf5d8f_ad00_4119_bde1_91015ef2cd7c * (L + (1 - g) * A * IP3^2 / (IP3^2 + mw92b257b7_00af_4fd6_a11b_8e4655a4ba65^2) * CaI^2 / (CaI^2 + mw78dd80b8_e003_4c62_81d1_547d001767af^2)) * CaS
   GO:0006889, GO:0006851
17. MitoToCytosol: CaM [mito] => CaI [cytosol]
   rate = mw219cf65d_18cc_4f7e_ab5a_5b87cda6fc43 * mw013a7c64_a9ec_483c_b3b8_ed658337ee95 / (mw013a7c64_a9ec_483c_b3b8_ed658337ee95 + 0.01)
   GO:0006851

Parameters
A (IP3R) = 3; B (SERCA0) = 0.266; D (IP3degradation) = 2; E (IP3Rinhibition) = 5; F (IP3Rrecovery) = 0.018; k2 (kSERCA) = 0.175; L (ERleak) = 0.01; R = 1; mw92b257b7_00af_4fd6_a11b_8e4655a4ba65 (kIP3R) = 0.175; mw0ad64e84_bb75_4be4_a9c3_2d4741b0f45f (PMleak) = 0.0346; mwfe8e89cf_3c67_4dd5_939e_b4cfee2e0778 (kSTIM) = 1; mw004dcb62_da5f_41c7_a7bd_033574894f48 (STIM0) = 0.02
mw78dd80b8_e003_4c62_81d1_547d001767af (kIP3Rca) = 0.13; mw3a93c3a6_623a_44fe_84e9_a47823defd1f (kPMCA) = 0.2; mwd21d3f76_d133_4053_8e44_02a538657e0a (PMCA0) = 0.013; mwf998b218_be11_4aa4_81ae_41141861fb42 (kG) = 1; mwfbff577a_4e9c_40fe_8777_eb0ceade28c9 (ProtDeg) = 1e-06; mwd8bf5d8f_ad00_4119_bde1_91015ef2cd7c (DirTransf) = 0.03; mwe3841c25_6042_49c2_9feb_90cbf6751167 (kUnip) = 0.6; mw219cf65d_18cc_4f7e_ab5a_5b87cda6fc43 (MitNaCaEx) = 0.005; mwa3072851_e3e4_4767_ac41_49fa7c0de7a7 (Uniport) = 0.03; mwd3b36919_202a_4fed_a3c8_1a3a60594404 (cr) = 8